Ortholog: cation-transporting P-type ATPase F
KEGG ortholog K12953
Symbol: ctpF
EC: 7.2.2.-

Functional classification
- KEGG Orthology (KO) > Not Included in Pathway or Brite > Unclassified: metabolism > Enzymes with EC numbers

Genes in model organisms
- Mycobacterium tuberculosis H37Rv: ctpF

Cross-references
- COG: COG0474
- GO: 0019829
- TC: 3.A.3
